Organism: Bacillus subtilis 168
Source: CoryneRegNet 7

Targets (54):
- aldY (BSU_38830), putative aldehyde dehydrogenase: site ATTCGTTTACATATTGGCTTCAGCGGAAATAGAAGAAGACA, experimental (DBTBS), PMID 10482513
Operon starting at BSU_24000
  - bmrU (BSU_24000), putative lipid kinase BmrU: site TCTTCGTTTACTGCTTACAGAAAAAGGGGATTATATAACCAGAA, experimental (DBTBS), PMID 10220166
Operon starting at BSU_25300
  - cdd (BSU_25300), cytidine/deoxycytidine deaminase: site TTTTTAGAAATGGGCGTGAAAAAAAGCGCGCGATTATGTAAAATATAAAGTGAT, experimental (DBTBS), PMID 6330116, 2425291
- clpP (BSU_34540), ATP-dependent Clp protease proteolytic subunit; Maxwell's demon: site CATACGATGGTTTGAACCCCTGTATTTTTGGGGAAAATGGGAAAAAGAGACGACTTTGCATATC, experimental (DBTBS), PMID 9643546, 8012595
- csbA (BSU_35180), conserved membrane protein of unknown function: site ATGGTGATTGATTTTGGCTGAAAAGGGGTATGGTGTAAGTAGA, experimental (DBTBS), PMID 1744042
- csbC (BSU_39810), putative metabolite transporter: site TTTTCAAAACAAATGTTTCAAATGAGATAGGAAATGGGTACTAATCTATTAACTT, experimental (DBTBS), PMID 10376822
Operon starting at BSU_00830
  - ctsR (BSU_00830), transcriptional regulator of class III stress genes: site ATCAGCAATCAGGTTTTGTGGACCGGGAAAATGGAAATAATGAAGGATAGAG, experimental (DBTBS), PMID 8793870
- gsiB (BSU_04400), general stress protein glucose starvation induced: site TGTTTGTTTAAAAGAATTGTGAGCGGGAATACAACAACCAAC, experimental (DBTBS), PMID 7651322, 1378051, 8012595
- katX (BSU_38630), major catalase in spores: site AAAAAAACGGCTGTTTTAAAATCTTTCCATTCAGGGAATATTGTTACCGTTCAA, experimental (DBTBS), PMID 10503549
- nadE (BSU_03130), ammonium-dependent NAD+ synthetase: site ACAGTCATGATTCATTTTCATTGATTTAGGGAAATGATCAGTAATAAGGGA, experimental (DBTBS), PMID 9271869
- yacL (BSU_00890), putative membrane protein possibly involved in RNA binding: site TTTCGGTTAAAACCTTATGAATACGGGTATATTAATGTTGGT, experimental (DBTBS), PMID 10482513
Operon starting at BSU_04190
  - ydaG (BSU_04220), putative general stress protein: site TTGTTTAAATCTTCCCCGGATGTGGAAAAGTAACAGCGGA, experimental (DBTBS), PMID 10220166
  - ydaD (BSU_04190), putative dehydrogenase: site AGCCATGTTTATCCAAAGAGTGTGTGAGGTACACAACAAATAGAC, experimental (DBTBS), PMID 10220166
- yycD (BSU_40450), hypothetical protein: site GATCGTTTCGGACAGTAACAAGGCGGGAAAAATGCAATAAAA, experimental (DBTBS), PMID 10482513
- csbB (BSU_08600), putative bactoprenol glycosyl transferase, phage origin: site AAAAAACAGGTTTAAACGACTTTAAAAAAAGGAATAGCCTTACTGA, experimental (DBTBS), PMID 8921856, 9636707
Operon starting at BSU_36680
  - csbD (BSU_36670), stress response protein: site TAACATTAGAATGTTTATTGCCTCTCAGATCGGGAAGTTAACAAGTACACACAT, experimental (DBTBS), PMID 10376822
Operon starting at BSU_27760
  - csbX (BSU_27760), putative catecholate siderophose exporter: site CTAACAGGATTACAATTCAGCAAGCTTGGGTACATACTCCATTGATAC, experimental (DBTBS), PMID 9099855
Operon starting at BSU_00500
  - ctc (BSU_00520), ribosomal protein BL25 (Ctc), binding 5S RNA: site CGAGGTTTAAATCCTTATCGTTATGGGTATTGTTTGTAATAG, experimental (DBTBS), PMID 6790515, 6273816, 6202876, 3100810, 8253681, 8012595, 10482513
- dps (BSU_30650), DNA-protecting protein, mini-ferritin: site AAGAGGTTTTAGCGTACGATATTAAGGGTATACATAGTCATATA, experimental (DBTBS), PMID 9393687
- gspA (BSU_38430), putative glycosyl transferase (general stress protein): site ACGTGTTTATTTTTTTGAAAAAGGGTATGTAACTTGTAC, experimental (DBTBS), PMID 7768864, 10482513
- gtaB (BSU_35670), UTP-glucose-1-phosphate uridylyltransferase: site AAAATGTGTAAAAACATATTGAAAAGGGTAAATAGAGAATAGT, experimental (DBTBS), PMID 8320212
Operon starting at BSU_39050
  - katE (BSU_39050), catalase 2: site TAGCAGTTTATATGAAGAACGCCACGGGTAAATGTGCTGTAGAA, experimental (DBTBS), PMID 7559348
- opuE (BSU_06660), proline transporter: site CAATGTTTCATCGCTTGAATGGCCGGGAATACTTTGTTAGGTTAA, experimental (DBTBS), PMID 11902719, 9701821
Operon starting at BSU_29110
  - phoP (BSU_29110), two-component response regulator: site GTTAAGATGACATAAAATAGAGAAATAGGATGTCGGGGAATTATAA, experimental (DBTBS), PMID 15205429
Operon starting at BSU_04670
  - rsbV (BSU_04710), anti-anti-sigma factor (antagonist of RsbW): site GAAAGGTTTAACGTCTGTCAGACGAGGGTATAAAGCAACTAGT, experimental (DBTBS), PMID 2170324, 8253681, 8012595
- trxA (BSU_28500), thioredoxin: site TCAGGTTTTAAAACAGCTCCGGCAGGGCATGGTAAAGTACAT, experimental (DBTBS), PMID 9537387, 10482513
Operon starting at BSU_04380
  - ydaS (BSU_04370), hypothetical protein: site AAGTGTTTCGAAATGATCAGGAGCGGTTATTGATTGGTAAAT, experimental (DBTBS), PMID 10482513
  - ydaT (BSU_04380), hypothetical protein: site ATGCGTTTTTATTTTTCACCTGCGGGTACCATTTTTATAAA, experimental (DBTBS), PMID 10482513
Operon starting at BSU_04440
  - ydbD (BSU_04430), putative manganese-containing catalase: site GTTTTTCGTTTATCTTTCTATCGATCGGAAATATAAAAAGAGATAA, experimental (DBTBS), PMID 11532142
- ydbP (BSU_04550), putative thioredoxin or thiol-disulfide isomerase: site CTTTGATTACAGCCAGAGCTGTCTGCAGGGAAACATTATGTTCTG, experimental (DBTBS), PMID 10482513
- ydfO (BSU_05490), putative dioxygenase: site AAGACACCGTTTCGTTTTATGAAAACAGGGGAGAACAATTTAAGAGAGAT, experimental (DBTBS), PMID 11532142
- ydhK (BSU_05790), hypothetical protein: site TTATGTTTGGCTTTGCAAACAAAGGGGAATAGGACAAACTGC, experimental (DBTBS), PMID 10482513
Operon starting at BSU_08570
  - yfhK (BSU_08570), hypothetical protein: site ACATGTTTCACCAGCCTGTCAATCAGGGAATACCACTTATATC, experimental (DBTBS), PMID 10913081
Operon starting at BSU_07880
  - yfkJ (BSU_07880), protein-tyrosine-phosphatase: site TTCATGAAGGTTTCTTTTTAGAGAAATAGGGGCAAAGAATAGGGAGGTTGCAC, experimental (DBTBS), PMID 11532142
- yflA (BSU_07750), putative aminoacid transporter: site AAAGGTTTATGTTTTTCCATCTATGGGAAATGATTCATAAAC, experimental (DBTBS), PMID 10482513
- yhdF (BSU_09450), putative NAD(P)-dependent dehydrogenase: site TGGCGTTTATTCATTTCTGTCGTGTGGTAACGTTCAGTATCA, experimental (DBTBS), PMID 10482513
Operon starting at BSU_11490
  - yjbC (BSU_11490), putative thiol oxidation management factor; putative acetyltransferase: site TAAGGCTGTTTAAACAAGAAGAAATGGGGTATATCTAAAAGTATGAAG, experimental (DBTBS), PMID 10482513, 10913081
- yjgB (BSU_12150), hypothetical protein: site ACATGTTTCGTTGCAAAAACACGGGGAAACGGAATGGTAGA, experimental (DBTBS), PMID 10482513
- yocK (BSU_19240), putative general stress protein: site CGATGTTTCCATGTTTGACAGAAGGCAAAACGGGAAACAGGATAGAAAGG, experimental (DBTBS), PMID 10220166
- yotK (BSU_19850), putative nucleic acid binding protein; phage SPbeta: site TCTAGTTTCTCTTTTTAAAAGAGTAGGGTATTGCAAACAACAG, experimental (DBTBS), PMID 10482513
Operon starting at BSU_18510
  - yoxC (BSU_18510), transition-dependent and sulfur-related metabolism protein: site TTCTGATTAAAAAAACGGATACAGGGTAATGACATAAGAAA, experimental (DBTBS), PMID 10482513
Operon starting at BSU_23340
  - ypuB (BSU_23340), hypothetical protein: site TGCTGATTATACAAAAAGTGGATTGGGAATGATAAAAGAACA, experimental (DBTBS), PMID 10482513
Operon starting at BSU_24490
  - yqhQ (BSU_24490), hypothetical protein: site CTGCGAGTAAAATTTGAAAATAACGGGTATAATGCATGTAGG, experimental (DBTBS), PMID 10482513
Operon starting at BSU_25230
  - yqxD (BSU_25230), hypothetical protein: site ATCCTGGGTTTTTGGCTGTGCCAAAAGGGAATAATGAAAAACAATAGCA, experimental (DBTBS), PMID 10411753
- yqxL (BSU_24740), CorA-type divalent ion transporter: site ACTGGTTTAGTGACGCGGTTATTGGGCAATTAAAGAATAAA, experimental (DBTBS), PMID 10482513
- yrvD (BSU_27630), hypothetical protein: site CCATGTTTAAAACCAGTCTTGATTGGGAAAGTTACCTCAATA, experimental (DBTBS), PMID 10482513
- ysnF (BSU_28340), putative stress response protein: experimental (DBTBS), PMID 11988534
- ytkL (BSU_29410), putative metal-dependent hydrolase: site ATAAGTTTTTCAGCTTTTTAAAAAGGGAAAATAAAAAAAACA, experimental (DBTBS), PMID 10482513
Operon starting at BSU_29780
  - ytxG (BSU_29780), general stress protein: site AGTACACATGTTTATGATTGAAGAAAACGGGTAAACAGCAGTATAT, experimental (DBTBS), PMID 8733232
- yvgO (BSU_33410), exported stress induced factor: experimental (DBTBS), PMID 11988534
- yvrE (BSU_33200), putative sugar lactone lactonase: site AGTGGTTTGGACACCTCTTTGCCGGGAATAACAATATATAG, experimental (DBTBS), PMID 10482513
- ywjC (BSU_37210), hypothetical protein: site AAAAATAGGTTTACGACTTGTCAGCTTTGGGAACTTAGGCTATATAAGACAA, experimental (DBTBS), PMID 11532142
- ywmE (BSU_36720), hypothetical protein: site TTTTTTATTGGTTTAAAAACAGTTTGGGCGGGAATGATACCCTAAAAAGGGGTT, experimental (DBTBS), PMID 11532142
- ywtG (BSU_35830), putative carbohydrate/proton transporter: site TAAAAAGGTTTAATGGCCGGAAAAAGAGGCTAAAAGATTTCTAAAAAAATCCC, experimental (DBTBS), PMID 11532142

Regulon: sigB regulon
Regulator gene: BSU_04730, RNA polymerase sigma-37 factor (sigma(B))
